Pathway figure: Major metabolic pathways in fatty acid metabolism: A) de novo lipogenesis and B) Polyunsaturated fatty acid metabolism
Paper: Blood fatty acid patterns are associated with prostate cancer risk in a prospective nested case-control study. Meng Yang, et al. Cancer Causes Control. ;27(9):1153-1161. PMC5081262, F2
Automatic matches of the figure's words to Homo sapiens gene names (unchecked): FASN, GLA, SCD

Caption: Major metabolic pathways in fatty acid metabolism: A) de novo lipogenesis and B) Polyunsaturated fatty acid metabolism. De novo lipogenesis converts excess acetyl CoA, from carbohydrate metabolism, into fatty acids that are then esterified to storage triglycerides. This metabolic pathway involves synthase, elongase and desaturase. Polyunsaturated fatty acid (PUFA) metabolism converts C18PUFA (AA and ALA) into long chain PUFA by desaturation and elongation. n-3 long chain PUFA undergo multiple steps including beta-oxidation to generate DHA.AA: arachidonic acid; ALA: α-linolenic acid; DGLA: Dihomo-γ-linolenic acid; DHA: docosahexaenoic acid; EPA: eicosapentaenoic acid; GLA: γ-linolenic acid; LA: linoleic acid; n-3 PUFA: n-3 polyunsaturated fatty acid; n-6 PUFA: n-6 polyunsaturated fatty acid.
